ModelSEED biochemistry: transport reactions without an EC number (part 11 of 32)

5116 reactions.

Guanosine [outside] <=> Guanosine [inside]
  TRANS-RXNAVI-26458.ce.brachyexp.GUANOSINE_GUANOSINE, rxn10897; BiGG GSNtex; also called EX_gsn_e; guanosine transport via diffusion; obsolete duplicate of rxn08672
L-Threonine [outside] <=> L-Threonine [inside]
  TRANS-RXNBWI-115362.ce.maizeexp.THR_THR, rxn10898; dG'0 0.0 +/- 1.2 kcal/mol (Group contribution); BiGG THRtex, U128; Rhea 35019, 35020, 35021, 35022; also called EX_thr_L_e; L-threonine transport via diffusion; Transport of L-threonine; obsolete duplicate of rxn09307, rxn13117
Na+ [outside] <=> Na+ [inside]
  TRANS-RXN-189.ce, rxn10899; MetaCyc TRANS-RXN-189; BiGG NAtex; Rhea 34963, 34964, 34965, 34966; also called EX_na1_e; Voltage-sensitive Na+ channel; sodium transport via diffusion; obsolete duplicate of rxn08985, rxn34393, rxn34515
H+ [outside] + Fumarate [inside] <=> H+ [inside] + Fumarate [outside]
  FUMt3, rxn10901; also called fumaratetransportoutviaprotonantiport
Acetate [outside] <=> Acetate [inside]
  TRANS-RXNAVI-26408.ce.brachyexp.ACET_ACET, rxn10904; MetaCyc TRANS-RXN-455; BiGG ACtex, ACtm, ACtp, ACtr, U122; also called Acetate transport via diffusion; EX_ac_e; RXN0-1981.cp; R_TCP32; obsolete duplicate of rxn08063, rxn09787, rxn09866, rxn28609, rxn31359
L-Aspartate [outside] <=> L-Aspartate [inside]
  TRANS-RXNBWI-115362.ce.maizeexp.L-ASPARTATE_L-ASPARTATE, rxn10906; dG'0 0.0 +/- 1.0 kcal/mol (Group contribution); MetaCyc TRANS-RXN-373; BiGG ASPt5n, ASPtex; Rhea 66332, 66333, 66334, 66335; also called EX_asp_L_e; L-aspartate transport via diffusion; R_TCM5; obsolete duplicate of rxn08170, rxn13232, rxn31157
Orotate [outside] <=> Orotate [inside]
  EX_orot_e, rxn10908; BiGG OROTtex; also called Orotate transport via diffusion; obsolete duplicate of rxn09050, rxn34149, rxn34150
NADPH [inside] + 3 H+ [inside] + Menaquinone6 [inside] <=> NADP [inside] + 2 H+ [outside] + Menaquinol6 [inside]
  NDH_1, rxn10910; also called NADHdehydrogenase-menaquinone(complexI)
Galactose [outside] <=> Galactose [inside]
  Galactose transporter, rxn10911; BiGG GAL2_2, GALtex, HXT10_2, HXT11_3, HXT14, HXT9_2; Rhea 34915, 34916, 34917, 34918; also called D-galactose transport via diffusion; EX_gal_e; obsolete duplicate of rxn08585
Thymidine [outside] <=> Thymidine [inside]
  TRANS-RXNAVI-26458.ce.brachyexp.THYMIDINE_THYMIDINE, rxn10916; BiGG THMDtex; also called EX_thymd_e; thymidine transport via diffusion; obsolete duplicate of rxn09299
L-Glutamate [outside] <=> L-Glutamate [inside]
  TRANS-RXNBWI-115362.ce.maizeexp.GLT_GLT, rxn10917; dG'0 0.0 +/- 1.1 kcal/mol (Group contribution); MetaCyc TRANS-RXN-211, TRANS-RXN-232, TRANS-RXN-234; BiGG AGP1_1, AGP3_1, DIP5_1, GAP1_1, GLUt7m, GLUtex; Rhea 66336, 66337, 66338, 66339; also called EX_glu_L_e; General amino acid permease AGP1; Glutamate transport (uniporter); JM_Cre_612; obsolete duplicate of rxn08633, rxn13304, rxn29088, rxn31191
Adenine [outside] <=> Adenine [inside]
  adenine transport via diffusion, rxn10918; MetaCyc TRANS-RXN0-577; BiGG ADEtex, ADEtm, U144; also called EX_ade_e; Transport of adenine; adenine reversible transport; transport of adenine; obsolete duplicate of rxn08065, rxn09786, rxn33249
Heme [outside] <=> Heme [inside]
  TRANS-RXNAVI-26584.ce.brachyexp.PROTOHEME_PROTOHEME, rxn10919; BiGG PHEMEtiex; also called EX_pheme_e; protoheme transport; protoheme transport irreversible out via diffusion; obsolete duplicate of rxn09116, rxn34396, rxn34521
L-Alanine [outside] <=> L-Alanine [inside]
  TRANS-RXNBWI-115362.ce.maizeexp.L-ALPHA-ALANINE_L-ALPHA-ALANINE, rxn10921; dG'0 0.0 +/- 0.8 kcal/mol (Group contribution); MetaCyc TRANS-RXN-399; BiGG ALAtex, ALAtmi; Rhea 70719, 70720, 70721, 70722; also called Alanine transport; EX_ala_L_e; L-alanine translocation; L-alanine transport via diffusion; obsolete duplicate of rxn08104, rxn13221, rxn29212, rxn31555, rxn33671
2-Oxoglutarate [outside] <=> 2-Oxoglutarate [inside]
  TRANS-RXNBWI-115377.ce, rxn10923; dG'0 0.0 +/- 1.1 kcal/mol (Group contribution); BiGG AKGtex, AKGtp; also called AKG transporter; AKGEquiv; DICARBOXYLATE TRANSPORT; EX_akg_e; obsolete duplicate of rxn08096, rxn13220, rxn30603, rxn31174, rxn33711
L-Glutamine [outside] <=> L-Glutamine [inside]
  TRANS-RXNBWI-115362.ce.maizeexp.GLN_GLN, rxn10928; MetaCyc TRANS-RXN-233; BiGG GLNtex; also called EX_gln_L_e; L-glutamine transport via diffusion; TRANS-RXN-231.cm; TRANS-RXN-233.cd; obsolete duplicate of rxn08625, rxn29086, rxn29087, rxn33058
Pyruvate [outside] <=> Pyruvate [inside]
  TRANS-RXNAVI-26408.ce.brachyexp.PYRUVATE_PYRUVATE, rxn10929; dG'0 0.0 +/- 0.8 kcal/mol (Group contribution); MetaCyc TRANS-RXN0-570; BiGG PYRt, PYRtex; also called EX_pyr_e; JM_Cre_610; Pyruvate exchange, diffusion; R_TCM1; obsolete duplicate of rxn09218, rxn29234, rxn31155, rxn31164
L-Histidine [outside] <=> L-Histidine [inside]
  TRANS-RXNBWI-115362.ce.maizeexp.HIS_HIS, rxn10932; BiGG HIStex; also called EX_his_L_e; L-histidine transport via diffusion; obsolete duplicate of rxn08721, rxn31972, rxn31976
L-Isoleucine [outside] <=> L-Isoleucine [inside]
  TRANS-RXNBWI-115362.ce.maizeexp.ILE_ILE, rxn10933; dG'0 0.0 +/- 1.3 kcal/mol (Group contribution); BiGG ILEtex, ILEtmi; also called EX_ile_L_e; Isoleucine transport; L-isoleucine transport via diffusion; obsolete duplicate of rxn08747, rxn13323, rxn33577
Nitrate [outside] <=> Nitrate [inside]
  TRANS-RXN4LZ-6860.ce, rxn10935; BiGG NO3tex; Rhea 34923, 34924, 34925, 34926; also called EX_no3_e; R_TCV3; nitrate transport via diffusion; obsolete duplicate of rxn09005, rxn31185, rxn34079
Acetamide [outside] <=> Acetamide [inside]
  acetamide transport, extracellular, rxn10936; also called EX_ad_e; acetamide transport; acetamidetransportviadiffusion
Deoxyadenosine [outside] <=> Deoxyadenosine [inside]
  TRANS-RXNAVI-26458.ce.brachyexp.DEOXYADENOSINE_DEOXYADENOSINE, rxn10939; BiGG DADNtex; also called EX_dad_2_e; deoxyadenosine transport via diffusion; obsolete duplicate of rxn08293
Acrylamide [outside] <=> Acrylamide [inside]
  EX_C01659_e, rxn10941; also called acrylamidetransportviadiffusion
L-Proline [outside] <=> L-Proline [inside]
  TRANS-RXNBWI-115362.ce.maizeexp.PRO_PRO, rxn10945; BiGG PROtex, PROtm, U120; also called EX_pro_L_e; L-proline transport via diffusion; L-proline transport, diffusion; Transport of L-proline; obsolete duplicate of rxn09193, rxn09720, rxn33419, rxn33420
Citrate [outside] <=> Citrate [inside]
  TRANS-RXNBWI-115394.ce, rxn10946; BiGG CITtex; Rhea 33183, 33184, 33185, 33186; also called CitEquiv; EX_cit_e; R_TCV5; citrate transport; obsolete duplicate of rxn08217, rxn30640, rxn31187, rxn31198, rxn34202
Succinate [outside] <=> Succinate [inside]
  TRANS-RXNAVI-26408.ce.brachyexp.SUC_SUC, rxn10952; dG'0 0.0 +/- 0.8 kcal/mol (Group contribution); BiGG SUCCtex; also called EX_succ_e; JM_Cre_731; SucEquiv; succinate transport via diffusion; obsolete duplicate of rxn09271, rxn31086, rxn31199, rxn32514, rxn34091
Acetoacetate [outside] <=> Acetoacetate [inside]
  EX_acac_e, rxn10960; dG'0 0.0 +/- 0.7 kcal/mol (Group contribution); MetaCyc TRANS-RXN0-281; BiGG ACACtex, U126; Rhea 29751, 29752, 29753, 29754; also called Acetoacetate transport via diffusion; TRANS-RXN0-281.cp; Transport of acetoacetate; acetoacetate transport via diffusion; obsolete duplicate of rxn08030, rxn13115, rxn29148, rxn33136, rxn34462
Fe+2 [outside] <=> Fe+2 [inside]
  TRANS-RXNBWI-115534.ce.maizeexp.FE+2_FE+2, rxn10963; MetaCyc TRANS-RXN-8; BiGG FE2t, FE2t1, FE2tex, FE2tpp, FE2utm, FEtm; Rhea 28486, 28487, 28488, 28489; also called EX_fe2_e; TRANS-RXN-8.cp; TRANS-RXNBWI-115534; ferrous iron transport; obsolete duplicate of rxn08475, rxn08476, rxn13286, rxn33142, rxn34369
D-Serine [outside] <=> D-Serine [inside]
  EX_ser_D_e, rxn10965; dG'0 0.0 +/- 0.9 kcal/mol (Group contribution); MetaCyc TRANS-RXN0-495; BiGG DSERtex; Rhea 29455, 29456, 29457, 29458; also called D-serine transport via diffusion; TRANS-RXN0-495.cp; transport of d-serine (passive); obsolete duplicate of rxn08373, rxn29226
L-Malate [outside] <=> L-Malate [inside]
  TRANS-RXNAVI-26408.ce.brachyexp.MAL_MAL, rxn10967; dG'0 0.0 +/- 0.9 kcal/mol (Group contribution); MetaCyc TRANS-RXN-224, TRANS-RXN-225, TRANS-RXN-374; BiGG MALtex; also called EX_mal_L_e; Malate transport via diffusion; R_TCV2; R_TCX6; obsolete duplicate of rxn08868, rxn27373, rxn27374, rxn31184, rxn31192
2 H+ [inside] + H2 [outside] + Menaquinone6 [inside] => 2 H+ [outside] + Menaquinol6 [inside]
  HYDA1, rxn10968; also called hyda
L-Tyrosine [outside] <=> L-Tyrosine [inside]
  RXN66-446.ce, rxn10974; MetaCyc RXN66-446; BiGG TYRtex; Rhea 68572, 68573, 68574, 68575; also called EX_tyr_L_e; L-tyrosine transport via diffusion; obsolete duplicate of rxn09339, rxn33271, rxn33273
L-Methionine [outside] <=> L-Methionine [inside]
  TRANS-RXNBWI-115362.ce.maizeexp.MET_MET, rxn10976; BiGG METtex; also called EX_met_L_e; L-methionine transport via diffusion; methionine transport; obsolete duplicate of rxn08920, rxn34511
H+ [outside] + Nitrate [inside] <=> H+ [inside] + Nitrate [outside]
  NO3t3, rxn10977; also called nitratetransportoutviaprotonantiport
H+ [outside] + Orotate [outside] <=> H+ [inside] + Orotate [inside]
  OROATP, rxn10978
Pimelate [outside] <=> Pimelate [inside]
  Transport of pimelic acid, extracellular, rxn10979; BiGG PIMEtr, U226; also called EX_pime_e; Transport of pimelic acid; pimelatetransportviadiffusion-reversible
Deoxyuridine [outside] <=> Deoxyuridine [inside]
  TRANS-RXNAVI-26458.ce.brachyexp.DEOXYURIDINE_DEOXYURIDINE, rxn10984; BiGG DURItex; also called EX_duri_e; deoxyuridine transport via diffusion; obsolete duplicate of rxn08377
Uridine [outside] <=> Uridine [inside]
  TRANS-RXNAVI-26458.ce.brachyexp.URIDINE_URIDINE, rxn10987; BiGG URItex; also called EX_uri_e; uridine transport via diffusion; obsolete duplicate of rxn09372, rxn33021
4 H+ [inside] + 2 Cytochrome c3+ [inside] + Menaquinol6 [inside] <=> 4 H+ [outside] + 2 Cytochrome c2+ [inside] + Menaquinone6 [inside]
  BC10_new, rxn10990; also called Cytochromebc1complex-complexIII
D-Alanine [outside] <=> D-Alanine [inside]
  EX_ala_D_e, rxn10991; dG'0 0.0 +/- 0.8 kcal/mol (Group contribution); BiGG DALAtex; Rhea 70711, 70712, 70713, 70714; also called D-Alanine transport via diffusion; transport of d-alanine (passive); obsolete duplicate of rxn08302
Uracil [outside] <=> Uracil [inside]
  uracil secretion, rxn10993; MetaCyc TRANS-RXN0-560; BiGG URAt7b, URAtex; Rhea 69404, 69405, 69406, 69407; also called EX_ura_e; uracil transport via diffusion; obsolete duplicate of rxn09366
Cytidine [outside] <=> Cytidine [inside]
  TRANS-RXNAVI-26458.ce.brachyexp.CYTIDINE_CYTIDINE, rxn10997; BiGG CYTDtex, LCYSTintv; also called EX_cytd_e; L-cystine transport via proton symport; cytidine transport via diffusion; obsolete duplicate of rxn08290, rxn13338
L-Cysteine [outside] <=> L-Cysteine [inside]
  RXN0-1924.ce, rxn10998; MetaCyc RXN0-1924; BiGG CYStex, CYStpp; Rhea 29655, 29656, 29657, 29658; also called EX_cys_L_e; L-cysteine export; L-cysteine export via facilitated transport; L-cysteine transport via diffusion; obsolete duplicate of rxn08284, rxn08286, rxn32728, rxn34361
L-Serine [outside] <=> L-Serine [inside]
  TRANS-RXNBWI-115362.ce.maizeexp.SER_SER, rxn10999; dG'0 0.0 +/- 0.9 kcal/mol (Group contribution); BiGG SERtex, U116; Rhea 35031, 35032, 35033, 35034; also called EX_ser_L_e; L-serine transport via diffusion; R_TCX2; Transport of L-serine; obsolete duplicate of rxn09248, rxn13110, rxn31189, rxn31798
Adenosine [outside] <=> Adenosine [inside]
  TRANS-RXNAVI-26458.ce.brachyexp.ADENOSINE_ADENOSINE, rxn11000; BiGG ADNtex; also called EX_adn_e; Equilibrative nucleoside transporter; adenosine transport via diffusion; obsolete duplicate of rxn08069, rxn32952, rxn34481
L-Leucine [outside] <=> L-Leucine [inside]
  RXN66-447.ce, rxn11003; dG'0 0.0 +/- 1.3 kcal/mol (Group contribution); MetaCyc RXN66-447; BiGG LEUtex; also called EX_leu_L_e; L-leucine transport via diffusion; obsolete duplicate of rxn08786, rxn33827, rxn33828
Thiamin [outside] <=> Thiamin [inside]
  thiamin transport (Plasma membrane), rxn11006; BiGG THMtex; Rhea 34919, 34920, 34921, 34922; also called EX_thm_e; Thiamine transport via diffusion; thiamin or thiamin monophosphate transport; thiamin transport; obsolete duplicate of rxn09300, rxn33238
H+ [outside] <=> H+ [inside]
  TRANS-RXNBWI-115534.ce.maizeexp.PROTON_PROTON, rxn11009; dG'0 0.0 +/- 0.0 kcal/mol (Group contribution); MetaCyc RXN-12351, RXN-14452, RXN0-1565, RXN0-1682, RXN0-1684, RXN0-1701; BiGG Htex; Rhea 34979, 34980, 34981, 34982; also called EX_h_e; RXN-12351.cp; R_TCM21; R_TCP22; obsolete duplicate of rxn08730, rxn22797, rxn31161, rxn31178, rxn31202, rxn34471
Fumarate [outside] <=> Fumarate [inside]
  TRANS-RXNAVI-26408.ce.brachyexp.FUM_FUM, rxn11013; BiGG FUMtex; also called EX_fum_e; Fumarate transport via diffusion; obsolete duplicate of rxn08544, rxn30673, rxn33661, rxn33665
Deoxycytidine [outside] <=> Deoxycytidine [inside]
  TRANS-RXNAVI-26458.ce.brachyexp.DEOXYCYTIDINE_DEOXYCYTIDINE, rxn11014; BiGG DCYTtex; also called EX_dcyt_e; deoxycytidine transport via diffusion; obsolete duplicate of rxn08317
L-Lactate [outside] <=> L-Lactate [inside]
  TRANS-RXNAVI-26408.ce.brachyexp.L-LACTATE_L-LACTATE, rxn11016; dG'0 0.0 +/- 0.7 kcal/mol (Group contribution); BiGG L-LACtex; Rhea 34987, 34988, 34989, 34990; also called EX_lac_L_e; L-lactate transport via diffusion; transport of lactate (passive); obsolete duplicate of rxn08795
L-Phenylalanine [outside] <=> L-Phenylalanine [inside]
  RXN66-445.ce, rxn11018; MetaCyc RXN66-445; BiGG PHEtex; Rhea 27950, 27951, 27952, 27953; also called EX_phe_L_e; L-phenylalanine transport via diffusion; obsolete duplicate of rxn09118, rxn32859, rxn32861, rxn32863, rxn32865, rxn32868
H2O [inside] + ATP [inside] + ACTN [outside] => ADP [inside] + Phosphate [inside] + H+ [inside] + ACTN [inside]
  rbs_120, rxn11048; dG'0 -6.3 +/- 0.1 kcal/mol (eQuilibrator); also called acetoin transport via ABC system; obsolete duplicate of rxn05489
H2O [inside] + ATP [inside] + L-Arabinose [outside] => ADP [inside] + Phosphate [inside] + H+ [inside] + L-Arabinose [inside]
  rbs_160, rxn11063; dG'0 -6.3 +/- 0.1 kcal/mol (eQuilibrator); BiGG ARBabc, ARBabcpp; Rhea 30007, 30008, 30009, 30010; also called L-Arabinose-ABC transport; L-arabinose transport via ABC system; obsolete duplicate of rxn05173, rxn08139
Ursin [inside] + BglP-EIIBC-phosphate [outside] <=> Arbutin-6P [outside] + BglP-EIIBC [outside]
  rbs_163, rxn11066; not balanced as written (CPDFORMERROR)
Ca2+ [outside] + Citrate [outside] <=> Ca2+ [inside] + Citrate [inside]
  rbs_205, rxn11077
Citrate [outside] + Mg [outside] <=> Citrate [inside] + Mg [inside]
  rbs_207, rxn11078
Cytidine [outside] => H+ [inside] + Cystine [inside]
  rbs_216, rxn11081; not balanced as written (MI:C:3/N:1/O:1/S:-2|CI:-1)
0.5 O2 [inside] + 4 H+ [inside] + cytochrome-C-red [inside] <=> H2O [inside] + 4 H+ [outside] + cytochrome-C-ox [inside]
  rbs_220, rxn11082; not balanced as written (CPDFORMERROR)
2 H+ [outside] + FADH2 [inside] + mql7 [inside] <=> FAD [inside] + 2 H+ [inside] + Menaquinol [inside]
  rbs_295, rxn11093
D-Fructose [outside] + Lev-EIIBCD-phosphate [inside] <=> D-fructose-6-phosphate [inside] + Lev-EIIBCD [inside]
  rbs_298, rxn11096; not balanced as written (CPDFORMERROR)
D-Fructose [inside] + FruA-EIIBC-phosphate [outside] <=> D-fructose-1-phosphate [outside] + FruA-EIIBC [outside]
  rbs_299, rxn11097; not balanced as written (CPDFORMERROR)
H+ [outside] + Galactose [outside] <=> H+ [inside] + Galactose [inside]
  rbs_302, rxn11099; dG'0 -0.6 +/- 0.5 kcal/mol (eQuilibrator)
H+ [outside] + galacturonate [outside] <=> H+ [inside] + D-Galacturonate [inside]
  rbs_303, rxn11100; dG'0 0.6 +/- 0.3 kcal/mol (eQuilibrator)
L-Glutamate [outside] + H+ [outside] + Na+ [outside] <=> L-Glutamate [inside] + H+ [inside] + Na+ [inside]
  rbs_311, rxn11102
D-Glucose [inside] + PtsG-EIIBC-phosphate [outside] <=> D-glucose-6-phosphate [outside] + PtsG-EIIBC [outside]
  rbs_314, rxn11104; not balanced as written (CPDFORMERROR)
H+ [outside] + Isoleucine [outside] <=> H+ [inside] + L-Isoleucine [inside]
  branched chain amino acid permease, rxn11110; dG'0 0.0 +/- 1.3 kcal/mol (Group contribution)
H+ [outside] + Lactate [outside] <=> H+ [inside] + Lactate [inside]
  Carboxylic acid transporter protein homolog, rxn11116; dG'0 0.0 +/- 0.7 kcal/mol (Group contribution); BiGG JEN1_1, U132; also called Transport of (R)-lactate
H+ [outside] + Leucine [outside] <=> H+ [inside] + L-Leucine [inside]
  branched chain amino acid permease, rxn11119; dG'0 0.0 +/- 0.0 kcal/mol (openTECR)
Lichenan [inside] + Lic-EIIBC-phosphate [outside] <=> Lic-EIIBC [outside] + lichenan 6-phoshate [outside]
  rbs_408, rxn11127; not balanced as written (CPDFORMERROR)
L-Malate [inside] + Mal-EIIBC-phosphate [outside] <=> maltose-6-phosphate [outside] + Mal-EIIBC [outside]
  rbs_442, rxn11136; not balanced as written (CPDFORMERROR)
2 H+ [outside] + L-Malate [outside] + Na+ [inside] + Lactate [inside] <=> 2 H+ [inside] + L-Malate [inside] + Na+ [outside] + Lactate [outside]
  rbs_443, rxn11137
H2O [inside] + ATP [inside] + Maltodextrin [outside] => ADP [inside] + Phosphate [inside] + H+ [inside] + Maltodextrin [inside]
  rbs_451, rxn11140; dG'0 -6.3 +/- 0.1 kcal/mol (eQuilibrator)
D-Mannose [inside] + Lev-EIIBCD-phosphate [outside] <=> D-mannose-6-phosphate [outside] + Lev-EIIBCD [outside]
  rbs_455, rxn11143; not balanced as written (CPDFORMERROR)
D-Mannose [inside] + Man-EIIBC-phosphate [outside] <=> D-mannose-6-phosphate [outside] + Man-EIIBC [outside]
  rbs_456, rxn11144; not balanced as written (CPDFORMERROR)
D-Mannitol [inside] + Mani-EIIBC-phosphate [outside] <=> D-glucitol 6-phosphate [outside] + Mani-EIIBC [outside]
  rbs_459, rxn11147; not balanced as written (CPDFORMERROR)
0.5 O2 [inside] + 4 H+ [inside] + Menaquinol [inside] <=> H2O [inside] + 4 H+ [outside] + mql7 [inside]
  rbs_462, rxn11149
3 H+ [inside] + Menaquinol [inside] + cytochrome-C-ox [inside] <=> 3 H+ [outside] + mql7 [inside] + cytochrome-C-red [inside]
  rbs_463, rxn11150; not balanced as written (CPDFORMERROR)
NH3 [outside] + H+ [outside] <=> NH3 [inside] + H+ [inside]
  rbs_489, rxn11158; dG'0 0.0 +/- 0.0 kcal/mol (Group contribution); also called TRANS-RXNBWI-115509.ce; TRANS-RXNBWI-115509.cn; ammonia transport
Proline [outside] <=> L-Proline [inside]
  rbs_521, rxn11167
H2O [inside] + ATP [inside] + Ribose [outside] <=> ADP [inside] + Phosphate [inside] + H+ [inside] + D-Ribose [inside]
  rbs_541, rxn11176; dG'0 -2.5 +/- 0.5 kcal/mol (eQuilibrator)
Salicin [inside] + BglP-EIIBC-phosphate [outside] <=> Salicin-6P [outside] + BglP-EIIBC [outside]
  rbs_545, rxn11179; not balanced as written (CPDFORMERROR)
Sucrose [inside] + SacP-EIIBC-phosphate [outside] <=> 6-Phosphosucrose [outside] + SacP-EIIBC [outside]
  rbs_555, rxn11181; not balanced as written (CPDFORMERROR)
H2O [inside] + ATP [inside] + sulfonate [outside] => ADP [inside] + Phosphate [inside] + H+ [inside] + sulfonate [inside]
  rbs_561, rxn11182; dG'0 -6.3 +/- 0.1 kcal/mol (eQuilibrator)
TRHL [outside] + Tre-EIIBC-phosphate [inside] <=> Trehalose 6-phosphate [inside] + Tre-EIIBC [inside]
  rbs_569, rxn11188; not balanced as written (CPDFORMERROR)
H+ [outside] + Valine [outside] <=> H+ [inside] + L-Valine [inside]
  branched chain amino acid permease, rxn11190; dG'0 0.0 +/- 1.2 kcal/mol (Group contribution)
ADP [inside] + Phosphate [inside] + Choline [inside] => ATP [inside] + Chorismate [outside]
  choline ABC transporter permease and substrate binding protein, rxn11221; not balanced as written (MI:C:-5/H:7/N:1/O:-4|CI:2)
H2O [inside] + ATP [inside] + DPEP [outside] => ADP [inside] + Phosphate [inside] + H+ [inside] + DPEP [inside]
  di-/tripeptide transporter (hydrophobic (branched-chain amino acid) residues), rxn11227; dG'0 -6.3 +/- 0.1 kcal/mol (eQuilibrator); Rhea 23120, 23121, 23122, 23123
H2O [inside] + ATP [inside] + TPEP [outside] => ADP [inside] + Phosphate [inside] + H+ [inside] + TPEP [inside]
  di-/tripeptide transporter (hydrophobic (branched-chain amino acid) residues), rxn11228; dG'0 -6.3 +/- 0.1 kcal/mol (eQuilibrator)
H+ [outside] + DPEP [outside] <=> H+ [inside] + DPEP [inside]
  Peptide transporter PTR2, rxn11229; BiGG PTR2_1; Rhea 64392, 64393, 64394, 64395
H+ [outside] + TPEP [outside] <=> H+ [inside] + TPEP [inside]
  di-/tripeptide transporter (hydrophilic and charged peptides), rxn11230
H2O [inside] + ATP [inside] + Glutamine [outside] => ADP [inside] + Phosphate [inside] + L-Glutamine [inside] + H+ [inside]
  glutamine ABC transporter permease and substrate binding protein PROTEIN, rxn11233
Glycerol-3-phosphate [outside] <=> Glycerol-3-phosphate [inside]
  glycerol-3-phosphatase transporter, rxn11234; dG'0 0.0 +/- 1.1 kcal/mol (Group contribution); BiGG GLYC3Ptex, GLYC3Ptm, U152; Rhea 34967, 34968, 34969, 34970; also called Glycerol-3-phosphate transport via diffusion; Transport of sn-glycerol 3-phosphate; glycerol 3-phosphate transport; glycerol-3-phosphate shuttle; obsolete duplicate of rxn08643, rxn09749, rxn34379
PPi [outside] + H+ [outside] <=> PPi [inside] + H+ [inside]
  phosphate ABC transporter permease protein, rxn11268
Phosphoenolpyruvate [inside] + SALC [outside] => Pyruvate [inside] + Salicin-6P [inside]
  beta-glucoside-specific PTS system IIABC component, rxn11269; not balanced as written (MI:C:6/H:13/O:4|CI:1)
H+ [outside] + Ribose [outside] <=> H+ [inside] + D-Ribose [inside]
  ribose ABC transporter permease protein, rxn11277; dG'0 0.7 +/- 0.1 kcal/mol (openTECR)
H+ [outside] + GLNT [outside] <=> H+ [inside] + GLNT [inside]
  Na-galactoside symporter, rxn11286
3-Methyl-2-oxobutanoate [inside] <=> 3-Methyl-2-oxobutanoate [outside]
  rll_513, rxn11316; dG'0 0.0 +/- 1.1 kcal/mol (Group contribution); BiGG 3MOBtm, U136, U137; also called 3-methyl-2-oxobutanoate transport, diffusion; Transport of (R)-2-oxoisovalerate; obsolete duplicate of rxn09799, rxn34138
3MOP [inside] <=> 3MOP [outside]
  3mop reversible trasport, rxn11317; dG'0 0.0 +/- 1.1 kcal/mol (Group contribution); BiGG 3MOPt, 3MOPtm, U137b; also called 3-Methyl-2-oxopentanoate transport, diffusion; Transport of 3-methyl-2-oxopentanoate; obsolete duplicate of rxn09798
4MOP [inside] <=> 4MOP [outside]
  rll_515, rxn11318; dG'0 0.0 +/- 1.1 kcal/mol (Group contribution); BiGG U119; also called Transport of 4-methyl-2-oxopentanoate
ACTN [inside] <=> ACTN [outside]
  rll_518, rxn11319; dG'0 0.0 +/- 1.0 kcal/mol (Group contribution)
ALCTT [inside] <=> ALCTT [outside]
  rll_521, rxn11320; dG'0 0.0 +/- 1.3 kcal/mol (Group contribution); BiGG U125; also called Transport of 2-acetolactate
H+ [outside] + Asparagine [outside] <=> H+ [inside] + L-Asparagine [inside]
  rll_522, rxn11321
BDOH [inside] <=> BDOH [outside]
  (R,R)-butanediol transport, rxn11322; dG'0 0.0 +/- 1.3 kcal/mol (Group contribution); BiGG BTDt-RR; also called transport of 2,3-butanediol (passive)
Myristic acid [inside] <=> myristic [outside]
  rll_526, rxn11323; not balanced as written (CPDFORMERROR)
H+ [inside] + L-Cysteine [inside] => H+ [outside] + Cysteine [outside]
  rll_530, rxn11324
DTYL [inside] <=> DTYL [outside]
  rll_532, rxn11325; dG'0 0.0 +/- 1.3 kcal/mol (Group contribution)
GABA [inside] <=> GABA [outside]
  rll_536, rxn11326; dG'0 0.0 +/- 1.0 kcal/mol (Group contribution); BiGG 4ABUTtm, ABUTtex; Rhea 35035, 35036, 35037, 35038; also called 4-aminobutanoate transport via diffusion; 4-aminobutyrate transport via diffusion; obsolete duplicate of rxn08028, rxn09795, rxn34349
H+ [outside] + Histidine [outside] <=> H+ [inside] + L-Histidine [inside]
  rll_541, rxn11327
HPA [outside] => 4-Hydroxyphenylacetate [inside]
  rll_542, rxn11328; not balanced as written (MI:C:-1/H:6/O:-1)
HPL [inside] <=> HPL [outside]
  rll_543, rxn11329
I3A [inside] <=> I3A [outside]
  rll_545, rxn11330
I3CA [inside] <=> I3CA [outside]
  rll_546, rxn11331
I3L [inside] <=> I3L [outside]
  rll_547, rxn11332
MTAL [inside] <=> MTAL [outside]
  rll_550, rxn11333
H+ [outside] + Nicotinamide [outside] <=> H+ [inside] + Nicotinamide [inside]
  rll_552, rxn11334
PACT [inside] <=> PACT [outside]
  rll_554, rxn11336; also called Phenylacetic acid transport via porin
H+ [outside] + Phenylalanine [outside] <=> L-Phenylalanine [inside] + H+ [inside]
  rll_556, rxn11337
PLCT [inside] <=> PLCT [outside]
  rll_557, rxn11338
L-Proline [inside] <=> Proline [outside]
  rll_558, rxn11339; obsolete duplicate of rxn11167
H+ [outside] + PYRO [outside] <=> H+ [inside] + PYRO [inside]
  rll_560, rxn11340
Phosphoenolpyruvate [inside] + Galactose [outside] => Pyruvate [inside] + 6-Phospho-D-galactose [inside]
  rll_564, rxn11342; dG'0 -9.4 +/- 1.5 kcal/mol (dGPredictor)
Butyrate [outside] <=> Butyrate [inside]
  Butyrate_exchange, rxn11382; dG'0 0.0 +/- 0.7 kcal/mol (Group contribution); BiGG BUTtex, BUTtr, buttr; Rhea 45248, 45249, 45250, 45251; also called Butyrate transport via diffusion; butyrate_transport; transport of butanoate (passive); obsolete duplicate of rxn08184
PPi [outside] + 2 H+ [outside] <=> PPi [inside] + 2 H+ [inside]
  Pyrophosphate transport in via proton symport, rxn11395
H+ [outside] + N-Acetyl-D-chondrosamine [outside] <=> H+ [inside] + N-Acetyl-D-chondrosamine [inside]
  TRANS-RXNAVI-26524.ce.brachyexp.CPD-3604_CPD-3604, rxn11396; also called N-Acetyl-D-Galactosamine transport in via proton symport
H+ [outside] + beta-Methylglucoside [outside] <=> H+ [inside] + beta-Methylglucoside [inside]
  N-Acetyl-D-Galactosamine transport in via proton symport, rxn11397
2 H+ [outside] + meso-Tartrate [outside] <=> 2 H+ [inside] + meso-Tartrate [inside]
  meso-Tartrate transport in via proton symport, rxn11398; dG'0 -0.0 +/- 1.3 kcal/mol (Group contribution)
H+ [outside] + L-Gulonolactone [outside] <=> H+ [inside] + L-Gulonolactone [inside]
  L-Gulonolactone transport in via proton symport, rxn11399
H+ [outside] + 2',3'-Cyclic AMP [outside] <=> H+ [inside] + 2',3'-Cyclic AMP [inside]
  2',3'-Cyclic AMP transport in via proton symport, rxn11400
H+ [outside] + 2',3'-Cyclic CMP [outside] <=> H+ [inside] + 2',3'-Cyclic CMP [inside]
  2',3'-Cyclic CMP transport in via proton symport, rxn11401
H+ [outside] + 2',3'-Cyclic UMP [outside] <=> H+ [inside] + 2',3'-Cyclic UMP [inside]
  2',3'-Cyclic UMP transport in via proton symport, rxn11402
H+ [outside] + Uridine 2'-phosphate [outside] <=> H+ [inside] + Uridine 2'-phosphate [inside]
  Uridine 2'-phosphate transport in via proton symport, rxn11403
H+ [outside] + Methyl beta-D-galactoside [outside] <=> H+ [inside] + Methyl beta-D-galactoside [inside]
  Methyl beta-D-galactoside transport in via proton symport, rxn11404
Phenethylamine [outside] <=> Phenethylamine [inside]
  Phenethylamine transport in via proton symport, rxn11405; BiGG PEAMNtex; Rhea 29743, 29744, 29745, 29746; also called TRANS-RXN0-284.cp; phenethylamine transport via diffusion; obsolete duplicate of rxn09080, rxn29152
2 H+ [outside] + N-Carbamyl-L-glutamate [outside] <=> 2 H+ [inside] + N-Carbamyl-L-glutamate [inside]
  N-Carbamyl-L-glutamate transport in via proton symport, rxn11406
H+ [outside] + L-Threonine phosphate [outside] <=> H+ [inside] + L-Threonine phosphate [inside]
  L-Threonine phosphate transport in via proton symport, rxn11407; dG'0 0.0 +/- 1.2 kcal/mol (Group contribution)
H+ [outside] + alpha-Tolualdehyde [outside] <=> H+ [inside] + alpha-Tolualdehyde [inside]
  Phenylacetaldehyde transport in via proton symport, rxn11408; BiGG PACALDt2rpp; also called phenylacetaldehyde reversible transport via proton symport; obsolete duplicate of rxn09060
H2O [inside] + Gluconolactone [inside] => H+ [outside] + GLCN [inside]
  gluconolactonase, rxn12197; dG'0 -8.0 +/- 1.7 kcal/mol (dGPredictor)
O2 [inside] + 4 H+ [inside] + 2 QH2 [inside] <=> 2 H2O [inside] + 4 H+ [outside] + 2 Q [inside]
  cytochrome oxidase bd, rxn12211; also called cytochrome oxidase bo
NADH [inside] + 5 H+ [inside] + Q [inside] <=> NAD [inside] + 4 H+ [outside] + Ubiquinol-6 [inside]
  nadh dehydrogenase (ubiquinone), rxn12213; not balanced as written (MI:C:20/H:32)
H2O [inside] + Chlorogenate [inside] => H+ [outside] + Quinate [inside] + Caffeate [inside]
  chlorogenate hydrolase, rxn12245
Protocatechuate [outside] <=> Protocatechuate [inside]
  3,4-dihydroxybenzoate periplasm-cytoplasm transport, rxn12246; also called 3,4-dihydroxybenzoate transport; Protocatechuate transport
Undecaprenyl-diphospho-N-acetylmuramoyl--N-acetylglucosamine-L-ala-D-glu-meso-2-6-diaminopimeloyl-D-ala-D-ala [outside] <=> 0.8 D-Alanine [inside] + Bactoprenyl diphosphate [outside] + 0.9208 generic peptidoglycan (mass) [inside]
  peptidoglycan synthesis, rxn12306; not balanced as written (CPDFORMERROR)
GLCN [outside] + PQQH2 [outside] <=> 2 H+ [inside] + Pyrroloquinoline-quinone [outside] + GLCN [inside]
  gluconate permease, rxn12363; not balanced as written (CI:2)
H+ [outside] + Carnitine [third compartment] <=> H+ [inside] + Carnitine [inside]
  transport of l-carnitine [extraorganism-cytosol](secondary symport), rxn12364; also called transport of l-carnitine (secondary symport)
H+ [outside] + L-Lactate [third compartment] <=> H+ [inside] + L-Lactate [inside]
  transport of lactate [extraorganism-cytosol](secondary symport), rxn12365; dG'0 0.0 +/- 0.7 kcal/mol (Group contribution); also called transport of lactate (secondary symport)
H+ [outside] + D-Lactate [third compartment] <=> H+ [inside] + D-Lactate [inside]
  transport of d-lactate [extraorganism-cytosol](secondary symport), rxn12366; dG'0 0.0 +/- 0.7 kcal/mol (Group contribution); also called transport of d-lactate (secondary symport)
H+ [outside] + Glycolate [third compartment] <=> H+ [inside] + Glycolate [inside]
  transport of glycolate [extraorganism-cytosol](secondary symport), rxn12367; dG'0 0.0 +/- 0.5 kcal/mol (Group contribution); also called transport of glycolate (secondary symport)
H+ [outside] + Uracil [third compartment] <=> H+ [inside] + Uracil [inside]
  transport of uracil [extraorganism-cytosol](secondary symport), rxn12368; also called transport of uracil (secondary symport)
Sulfate [outside] + H+ [third compartment] <=> Sulfate [inside] + H+ [inside]
  transport of so42- [extraorganism-cytosol](secondary symport), rxn12369; also called transport of so42- (secondary symport)
L-Glutamate [outside] + H+ [third compartment] <=> L-Glutamate [inside] + H+ [inside]
  transport of l-glutamate [extraorganism-cytosol](secondary symport), rxn12370; dG'0 0.0 +/- 1.1 kcal/mol (Group contribution); also called transport of l-glutamate (secondary symport)
H+ [outside] + Citrate [third compartment] <=> H+ [inside] + Citrate [inside]
  transport of citrate [extraorganism-cytosol](secondary symport), rxn12371; also called transport of citrate (secondary symport)
H+ [outside] + L-Homoserine [inside] <=> H+ [inside] + L-Homoserine [third compartment]
  transport of homoserine [cytosol-extraorganism](secondary antiport), rxn12372; dG'0 0.0 +/- 1.0 kcal/mol (Group contribution); also called transport of homoserine (secondary antiport)
H+ [outside] + homoserine lactone [inside] <=> H+ [inside] + homoserine lactone [third compartment]
  transport of homoserine lactone [cytosol-extraorganism](secondary antiport), rxn12373; also called transport of homoserine lactone (secondary antiport)
H+ [outside] + 3-Dehydroshikimate [outside] <=> H+ [inside] + 3-Dehydroshikimate [inside]
  transport of 3-dehydro-shikimate [periplasm-cytosol](secondary symport), rxn12374; also called transport of 3-dehydro-shikimate (secondary symport)
H+ [outside] + BET [third compartment] <=> H+ [inside] + BET [inside]
  transport of betaine [extraorganism-cytosol](secondary symport), rxn12375; also called transport of betaine (secondary symport)
4-Hydroxy-benzylalcohol [outside] <=> 4-Hydroxy-benzylalcohol [inside]
  transport of 4-hydroxybenzyl alcohol [extraorganism-cytosol](passive), rxn12376; MetaCyc TRANS-RXN0-274; BiGG 4HBAt; also called TRANS-RXN0-274.cp; transport of 4-hydroxybenzyl alcohol (passive)
H+ [outside] + GABA [third compartment] <=> H+ [inside] + GABA [inside]
  transport of 4-aminobutyrate [extraorganism-cytosol](secondary symport), rxn12377; dG'0 0.0 +/- 1.0 kcal/mol (Group contribution); also called transport of 4-aminobutyrate (secondary symport)
L-Lysine [outside] + H+ [third compartment] <=> L-Lysine [inside] + H+ [inside]
  transport of l-lysine [extraorganism-cytosol](secondary symport), rxn12378; also called transport of l-lysine (secondary symport)
Glycine [outside] + H+ [third compartment] <=> Glycine [inside] + H+ [inside]
  transport of glycine [extraorganism-cytosol](secondary symport), rxn12379; dG'0 0.0 +/- 0.7 kcal/mol (Group contribution); also called transport of glycine (secondary symport)
H+ [outside] + Choline [third compartment] <=> H+ [inside] + Choline [inside]
  transport of choline [extraorganism-cytosol](secondary symport), rxn12380; also called transport of choline (secondary symport)
H+ [outside] + Adenosine [third compartment] <=> H+ [inside] + Adenosine [inside]
  transport of adenosine [extraorganism-cytosol](secondary symport), rxn12381; also called transport of adenosine (secondary symport)
H+ [outside] + Adipate [third compartment] <=> H+ [inside] + Adipate [inside]
  transport of adipate [extraorganism-cytosol](secondary symport), rxn12382; dG'0 0.0 +/- 1.2 kcal/mol (Group contribution); also called transport of adipate (secondary symport)